MNXR185531: reaction in the MetaNetX namespace

Reaction: a reduced two electron carrier + Rifamycin W-hemiacetal = Rifamycin W + Acceptor
Not balanced or not checked.
Compounds:
- a reduced two electron carrier (MNXM36; metacycM:Donor-H2), H4*, charge 0, SMILES [H][*]([H])([H])[H]
- Rifamycin W-hemiacetal (MNXM737774; chebi:34949), C35H43NO11, charge 0, SMILES CC1=C(O)C2=C3C(=O)C=C(NC(=O)/C(C)=C\C=C\[C@H](C)[C@H](O)[C@@H](C)[C@@H](O)[C@@H](C)[C@@H]4OC(O)[C@@H](/C=C(\C)C2=O)[C@H](O)[C@H]4C)C(=O)C3=C1O
- Rifamycin W (MNXM734367; chebi:32099), C35H45NO11, charge 0, SMILES CC1=C(O)C2=C3C(=O)C=C(NC(=O)/C(C)=C\C=C\[C@H](C)[C@H](O)[C@@H](C)[C@@H](O)[C@@H](C)[C@H](O)[C@H](C)[C@@H](O)[C@@H](CO)/C=C(\C)C2=O)C(=O)C3=C1O
- Acceptor (MNXM8975; keggC:C00028)

The same reaction in each source database:
- ModelSEED rxn44097: H+ + Rifamycin W + Acceptor = Rifamycin W-hemiacetal + Donor-H2
